Organism: Chloroherpeton thalassium (strain ATCC 35110 / GB-78)

Sub-pathway: 5-aminolevulinate from L-glutamyl-tRNA(Glu)
Step 1 of 2: Glutamyl-tRNA reductase, gene hemA (Ctha_2289), UniProt B3QWI0, EC 1.2.1.70
  (S)-4-amino-5-oxopentanoate + tRNA(Glu) + NADP(+) = L-glutamyl-tRNA(Glu) + NADPH + H(+) [RHEA:12344]
  Function: Catalyzes the NADPH-dependent reduction of glutamyl-tRNA(Glu) to glutamate 1-semialdehyde (GSA).
  Evidence for the pathway: by sequence model
Step 2 of 2: Glutamate-1-semialdehyde 2,1-aminomutase, gene hemL (Ctha_0025), UniProt B3QSA6, EC 5.4.3.8
  (S)-4-amino-5-oxopentanoate = 5-aminolevulinate [RHEA:14265]
  Cofactors: pyridoxal 5'-phosphate
  Location: Cytoplasm
  Evidence for the pathway: by sequence model

Sub-pathway: coproporphyrinogen-III from 5-aminolevulinate
Step 2 of 4: Porphobilinogen deaminase, gene hemC (Ctha_2290), UniProt B3QWI1, EC 2.5.1.61
  4 porphobilinogen + H2O = hydroxymethylbilane + 4 NH4(+) [RHEA:13185]
  Cofactors: dipyrromethane
  Evidence for the pathway: by sequence model
Step 4 of 4: Uroporphyrinogen decarboxylase, gene hemE (Ctha_0924), UniProt B3QXB5, EC 4.1.1.37
  uroporphyrinogen III + 4 H(+) = coproporphyrinogen III + 4 CO2 [RHEA:19865]
  Location: Cytoplasm
  Function: Catalyzes the decarboxylation of four acetate groups of uroporphyrinogen-III to yield coproporphyrinogen-III.
  Evidence for the pathway: by sequence model

Pathway: protoporphyrin-IX biosynthesis (porphyrin-containing compound metabolism) in Chloroherpeton thalassium (strain ATCC 35110 / GB-78).
